tabersonine 16-O-methyltransferase
Rhea reaction RHEA:20992

Enzyme classification: EC 2.1.1.94, tabersonine 16-O-methyltransferase
Equation: 16-hydroxytabersonine + S-adenosyl-L-methionine = 16-methoxytabersonine + S-adenosyl-L-homocysteine + H(+)
Left side:
- 16-hydroxytabersonine [16-hydroxytabersoninium]: CHEBI:58239; formula C21H25N2O3, charge 1; SMILES CC[C@]12C=CC[NH+]3CC[C@]4(C(=C(C(=O)OC)C1)Nc1cc(O)ccc14)[C@@H]32
- S-adenosyl-L-methionine [S-adenosyl-L-methionine zwitterion]: CHEBI:59789; formula C15H23N6O5S, charge 1; SMILES C[S+](CC[C@H]([NH3+])C(=O)[O-])C[C@H]1O[C@@H](n2cnc3c(N)ncnc32)[C@H](O)[C@@H]1O
Right side:
- 16-methoxytabersonine [16-methoxytabersoninium(1+)]: CHEBI:58930; formula C22H27N2O3, charge 1; SMILES CC[C@]12C=CC[NH+]3CC[C@]4(C(=C(C(=O)OC)C1)Nc1cc(OC)ccc14)[C@@H]32
- S-adenosyl-L-homocysteine [S-adenosyl-L-homocysteine zwitterion]: CHEBI:57856; formula C14H20N6O5S, charge 0; SMILES Nc1ncnc2c1ncn2[C@@H]1O[C@H](CSCC[C@H]([NH3+])C(=O)[O-])[C@@H](O)[C@H]1O
- H(+) [hydron]: CHEBI:15378; formula H, charge 1; SMILES [H+]
Reaction SMILES (left to right): [H][C@]12[NH+]3CC=C[C@@]1(CC)CC(C(=O)OC)=C1NC4=C(C=CC(O)=C4)[C@@]12CC3.C[S+](CC[C@H]([NH3+])C(=O)[O-])C[C@H]1O[C@@H](N2C=NC3=C2N=CN=C3N)[C@H](O)[C@@H]1O>>[H][C@]12[NH+]3CC=C[C@@]1(CC)CC(C(=O)OC)=C1NC4=C(C=CC(OC)=C4)[C@@]12CC3.NC1=NC=NC2=C1N=CN2[C@@H]1O[C@H](CSCC[C@H]([NH3+])C(=O)[O-])[C@@H](O)[C@H]1O.[H+]
Status: approved, chemically balanced.
Gene Ontology function: GO:0030766 11-O-demethyl-17-O-deacetylvindoline O-methyltransferase activity
Cross-references: MetaCyc 2.1.1.94-RXN; KEGG R05885

Enzymes curated in Swiss-Prot (1 proteins, 1 organisms):
- Catharanthus roseus (Madagascar periwinkle) (Vinca rosea): 16OMT, Tabersonine 16-O-methyltransferase (B0EXJ8; experimental; PMID:18053006)

Literature: PMID:24108213, PMID:18053006
